alpha-humulene synthase
Rhea reaction RHEA:31895

Enzyme classification: EC 4.2.3.104, alpha-humulene synthase
Equation: (2E,6E)-farnesyl diphosphate = alpha-humulene + diphosphate
Left side:
- (2E,6E)-farnesyl diphosphate [2-trans,6-trans-farnesyl diphosphate(3−)]: CHEBI:175763; formula C15H25O7P2, charge -3; SMILES CC(C)=CCC/C(C)=C/CC/C(C)=C/COP(=O)([O-])OP(=O)([O-])[O-]
Right side:
- alpha-humulene [(1E,4E,8E)-α-humulene]: CHEBI:5768; formula C15H24, charge 0; SMILES C/C1=C\CC/C(C)=C/CC(C)(C)/C=C/C1
- diphosphate [diphosphate(3−)]: CHEBI:33019; formula HO7P2, charge -3; SMILES O=P([O-])([O-])OP(=O)([O-])O
Reaction SMILES (left to right): CC(C)=CCC/C(C)=C/CC/C(C)=C/COP(=O)([O-])OP(=O)([O-])[O-]>>C/C1=C\CC/C(C)=C/CC(C)(C)/C=C/C1.O=P([O-])([O-])OP(=O)([O-])O
Status: approved, chemically balanced.
Gene Ontology function: GO:0080017 alpha-humulene synthase activity
Cross-references: MetaCyc RXN-8415; KEGG R08373

Enzymes curated in Swiss-Prot (17 proteins, 15 organisms):
- Arabidopsis thaliana (Mouse-ear cress): TPS21, Alpha-humulene/(-)-(E)-beta-caryophyllene synthase (Q84UU4; physiological direction left-to-right; experimental; PMID:15918888)
- Cannabis sativa (Hemp) (Marijuana): TPS4FN, Allo-aromadendrene synthase TPS4FN (A0A1V0QSG6; physiological direction left-to-right; experimental; PMID:28355238); TPS9FN, Beta-caryophyllene synthase TPS9FN (A0A7J6HK32; physiological direction left-to-right; experimental; PMID:28355238)
- Helianthus annuus (Common sunflower): CS, Alpha-copaene synthase (Q4U3F6; physiological direction left-to-right; experimental; PMID:19580670)
- Humulus lupulus (European hop): Alpha-humulene synthase (B6SCF5; experimental; PMID:18775972)
- Origanum vulgare (Wild marjoram): TPS6, (E)-beta-caryophyllene synthase (E2E2N4; physiological direction left-to-right; experimental; PMID:20419468); TPS6, (E)-beta-caryophyllene synthase (E2E2N5; physiological direction left-to-right; experimental; PMID:20419468)
- Phoma sp: eupE, Alpha-humulene synthase eupE (A0A4P8GFV8; physiological direction left-to-right; experimental; PMID:30980906)
- Picea glauca (White spruce) (Pinus glauca): TPS-Hum, Alpha-humulene synthase (F2XF97; experimental; PMID:21385377)
- Piper nigrum (Black pepper): TPS1, Terpene synthase 1 (A0A1V0E492; physiological direction left-to-right; experimental; PMID:29248443)
- Psilocybe cubensis (Psychedelic mushroom) (Stropharia cubensis): cubC, Sesquiterpene synthase cubC (A0A8H7XP09; physiological direction left-to-right; experimental; PMID:40318115)
- Sarocladium schorii (Acremonium strictum (strain IMI 501407)): asR6, Alpha-humulene synthase asR6 (A0A2U8U2L5; physiological direction left-to-right; experimental; PMID:29773797)
- Solanum habrochaites (Wild tomato) (Lycopersicon hirsutum): TPS12, Sesquiterpene synthase 12 (G8H5M8; physiological direction left-to-right; experimental; PMID:21818683)
- Solanum lycopersicum (Tomato) (Lycopersicon esculentum): TPS12, Sesquiterpene synthase 12 (D5KXD2; physiological direction left-to-right; experimental; PMID:20431087, PMID:21813655, PMID:21818683)
- Toona sinensis (Chinese mahogany) (Cedrela sinensis): TPS2, Sesquiterpene synthase 2 (I7H727; physiological direction left-to-right; experimental; PMID:21818683, PMID:23072391)
- Trichoderma atroviride (Hypocrea atroviridis): tatc6, Terpene cyclase 6 (A0A5S9I252; physiological direction left-to-right; experimental; PMID:31418991)
- Zingiber zerumbet (Shampoo ginger) (Amomum zerumbet): ZSS1, Alpha-humulene synthase (B1B1U3; experimental; PMID:18273640)

Literature: PMID:31418991, PMID:19580670, PMID:21818683, PMID:18273640, PMID:23072391
